NCE101 (SGD:S000003742)
GO-CAM causal activity model. Organism: Saccharomyces cerevisiae S288C.

Annotated activities:
- NCE101 has no recorded molecular function [GO_REF:0000015]
- NCE101 acts in protein secretion [PMID 8655575]
Other statements:
- NCE101 (located in cytosol) [PMID 26928762]